CHRNA9 nAChR sodium channel activity. (Human)
Organism: Homo sapiens
Type: Gene Ontology causal activity model

Activities:
1. acetylcholine-gated monoatomic cation-selective channel activity, enabled by CHRNA9 [GO_REF:0000024]
   sodium(1+) (located in cytoplasm) => sodium(1+) (located in cytoplasm) [GO_REF:0000024]
   occurs in: plasma membrane (part of cochlea auditory hair cell) [PMID 25282151]
   part of: acetylcholine receptor signaling pathway [PMID 11752216]
   small-molecule activator (+): acetylcholine

Gene products: CHRNA9